N-acylglucosamine 2-epimerase (gene RENBP, UniProt P51606, HMDBP00334, locus Xq28); also called AGE, GlcNAc 2-epimerase, N-acetyl-D-glucosamine 2-epimerase, Renin-binding protein, RnBP

Organism: Homo sapiens
Type: enzyme
EC: 5.1.3.8
General function: Involved in catalytic activity
Specific function: Catalyzes the interconversion of N-acetylglucosamine to N-acetylmannosamine. Binds to renin forming a protein complex called high molecular weight (HMW) renin and inhibits renin activity. Involved in the N-glycolylneuraminic acid (Neu5Gc) degradation pathway: although human is not able to catalyze formation of Neu5Gc due to the inactive CMAHP enzyme, Neu5Gc is present in food and must be degraded.
Domains: GlcNAc_2-epim (PF07221)

Reactions:
N-acyl-D-glucosamine = N-acyl-D-mannosamine (experimental data)
N-Acetyl-D-glucosamine = N-Acetylmannosamine (experimental data; R01207)

Pathways:
Amino sugar and nucleotide sugar metabolism (map00520); Amino Sugar Metabolism (SMP00045); G(M2)-Gangliosidosis: Variant B, Tay-sachs disease (SMP00534); N-acetylneuraminate degradation; Salla Disease/Infantile Sialic Acid Storage Disease (SMP00240); Sialuria or French Type Sialuria (SMP00216); Tay-Sachs Disease (SMP00390)

Associated metabolites:
N-Acetyl-D-glucosamine (PMID 17292397, 17349707, 16011304, 17565386); Adenosine triphosphate; N-Acetylmannosamine

Gene Ontology:
Biological process: N-acetylneuraminate catabolic process; regulation of blood pressure; N-acetylglucosamine metabolic process; mannose metabolic process
Function: catalytic activity; mannose-6-phosphate isomerase activity; intramolecular oxidoreductase activity, interconverting aldoses and ketoses; isomerase activity; intramolecular oxidoreductase activity
Molecular function: mannose-6-phosphate isomerase activity; endopeptidase inhibitor activity; N-acylglucosamine 2-epimerase activity; ATP binding
Process: metabolic process; hexose metabolic process; mannose metabolic process; monosaccharide metabolic process; alcohol metabolic process; small molecule metabolic process

References:
PMID 14702039, PMID 15489334, PMID 15772651, PMID 1723410, PMID 9990133